# leucoanthocyanidin reductase
KEGG ortholog K13081
Symbol: LAR
EC: 1.17.1.3

Reactions catalysed:
  Leucocyanidin + NADPH + H+ <=> (+)-Catechin + NADP+ + H2O (R06532)
  Leucodelphinidin + NADPH + H+ <=> (+)-Gallocatechin + NADP+ + H2O (R06533)
  cis-3,4-Leucopelargonidin + NADPH + H+ <=> Afzelechin + NADP+ + H2O (R06615)

Pathways:
  Flavonoid biosynthesis (map00941)
  Biosynthesis of secondary metabolites (map01110)

Functional classification:
  Enzymes > 1. Oxidoreductases > 1.17  Acting on CH or CH2 groups > 1.17.1  With NAD+ or NADP+ as acceptor > 1.17.1.3  leucoanthocyanidin reductase

Genes in model organisms:
  Oryza sativa japonica (Japanese rice): 4332311

Cross-references:
  GO: 0033788

References:
  Tanner GJ et al. Proanthocyanidin biosynthesis in plants. Purification of legume leucoanthocyanidin reductase and molecular cloning of its cDNA. J Biol Chem 278:31647-56 (2003) doi:10.1074/jbc.M302783200
